MNXR184759: reaction in the MetaNetX namespace

Reaction: (E)-4-hydroxyphenylacetaldehyde oxime (MNXM725973) + Reduced flavin (MNXM728242) + O2 (MNXM735438) = Flavin (MNXM729101) + (R)-4-hydroxymandelonitrile (MNXM97276) + 2 H2O (WATER)
Not balanced or not checked.
Compounds:
- (E)-4-hydroxyphenylacetaldehyde oxime (MNXM725973; chebi:15666), C8H9NO2, charge 0, SMILES O/N=C/CC1=CC=C(O)C=C1
- Reduced flavin (MNXM728242; seedM:cpd21035), C12H11N4O2*, charge 0, SMILES [*]N1C2=CC(C)=C(C)C=C2NC2C(=O)NC(=O)N=C21
- O2 (MNXM735438; chebi:15379), O2, charge 0, SMILES O=O
- Flavin (MNXM729101; seedM:cpd11630), C12H9N4O2*, charge 0, SMILES [*]N1C2=CC(C)=C(C)C=C2N=C2C(=O)NC(=O)N=C21
- (R)-4-hydroxymandelonitrile (MNXM97276; metacycM:CPD-14590), C8H7NO2, charge 0, SMILES N#C[C@H](O)C1=CC=C(O)C=C1
- H2O (WATER; mnx:WATER), H2O, charge 0, SMILES [H]O[H]

The same reaction in each source database:
- ModelSEED rxn42701: O2 + (E)-4-Hydroxyphenylacetaldehyde-oxime + Reduced flavin = 2 H2O + H+ + Flavin + (R)-4-hydroxymandelonitrile
